Regulon: EFG1 regulon (part 4 of 9)
Species: Candida albicans SC5314
Database: YEASTRACT+
Systematic name: CR_07890W_A
Product: KilA-N domain-containing central transcriptional regulator EFG1
Targets: 6173 genes: 676 with DNA binding evidence, 6166 with expression evidence, 669 with both
Sign: positive means that the factor raises the gene's expression

RNA-seq - wt vs TF mutant (indirect evidence; PMID 31116789). Strain P75010. Condition: Hyphal growth (RPMI + 10% serum at 37°C for 4 hours). Genes negatively regulated (38):
C1_01950C_A, C1_02450C_A, C1_12480W_A, ZRC1, C2_04520C_A, C2_04830W_A, C2_05400W_A, C2_06930C_A, C2_09830C_A, ECS1, C3_02390W_A, C3_05840W_A, C3_07050W_A, C5_01150C_A, C6_01090C_A, PMP1, C7_01440W_A, CR_03230W_A, CR_04710W_A, SMB1, FGR2, FTR2, GPI1, HEM4, LYS5,
NOP8, OPT3, PGA28, PGA39, PHO113, RVS162, TRY6, YAH1, tA(UGC)3mt, CR_02230W_A, C6_03670C_A, C4_04940W_A, C5_00520W_A

RNA-seq analysis - WT vs TF Deletion (indirect evidence; PMID 33168610). Strain SN250. Condition: Overnight cultures were 1:50 diluted into YPD medium. After incubation at 30°C for 4 h, cells were treated with 125 ng/ml of ddH2O for 2 h, harvested, and stored at −80°C. Transcription factor gene deletion. Genes positively regulated (1241):
AAF1, AAT1, AAT21, ABC1, ABP1, ABP2, ACB1, ACS1, ACT1, ADAEC, ADE1, ADE12, ADE13, ADE17, ADE2, ADE4, ADE5,7, ADE6, ADE8, ADH1, ADH5, ADK1, ADO1, VIP1, AFT2,
AGO1, AHA1, AHP1, AHP2, AIP2, ALO1, ALS1, ALS3, ALS5, ALS6, ALT1, AMO1, ANB1, AOX1, AOX2, APA2, APE2, APM4, APT1, ARA1, ARC18, ARC40, ARE2, ARF2, ARH2,
ARO10, ARO2, ARO8, ARP3, ASC1, ASG1, ASN1, ASR1, ASR2, ATC1, ATG15, ATP14, ATP16, ATP18, ATP2, ATP3, ATP4, ATP5, AUR1, BAT21, BBC1, BCY1, BGL22, BIG1, BLP1,
BMT1, BMT4, BMT5, BMT6, BMT8, BMT9, BNA4, BRG1, BUB3, BUL1, BUL4, C1_00030C_A, C1_00270W_A, C1_00420W_A, C1_00880W_A, C1_01130W_A, GAC1, C1_01250W_A, C1_01300W_A, C1_01360C_A, C1_01490W_A, C1_01510W_A, C1_02040C_A, C1_02210W_A, C1_02320C_A,
PMP5, C1_02760W_A, C1_02780W_A, C1_02970W_A, C1_03150C_A, C1_03360W_A, C1_03400W_A, C1_03430W_A, C1_03490W_A, C1_03510C_A, C1_03620C_A, C1_03750W_A, C1_04580C_A, C1_04700C_A, C1_05520W_A, C1_05540C_A, C1_05720W_A, C1_05930C_A, NAA20, C1_06660W_A, C1_06860W_A, C1_06870C_A, C1_07100C_A, C1_07820W_A, C1_08040W_A,
OSH2, C1_08240C_A, C1_08470W_A, C1_08490W_A, C1_08530W_A, YPK1, C1_08800W_A, C1_09220W_A, C1_09610W_A, C1_09820C_A, C1_10110W_A, C1_10280C_A, C1_10310W_A, C1_10340W_A, C1_10350C_A, C1_10360C_A, C1_10410W_A, C1_10710C_A, C1_11270W_A, C1_11530C_A, C1_11580W_A, C1_11670W_A, C1_11850W_A, CWP419, C1_12740W_A,
C1_12830C_A, C1_12860C_A, C1_12870C_A, C1_12900W_A, C1_13250W_A, C1_13270W_A, C1_14060W_A, C1_14190C_A, C1_14250C_A, C1_14320C_A, C1_14350W_A, C1_14630C_A, C2_00280C_A, C2_00290W_A, C2_00350W_A, C2_00390C_A, C2_00510W_A, C2_00540W_A, C2_00630C_A, C2_00740C_A, C2_00770W_A, C2_01160W_A, C2_01250W_A, ENT2, C2_01680C_A,
C2_01690W_A, C2_01740C_A, C2_02050C_A, ZRT3, C2_02330W_A, C2_02410W_A, C2_02420C_A, C2_02490C_A, SDH8, BNA32, C2_02910W_A, C2_02920W_A, C2_02930C_A, BNA31, C2_02960C_A, C2_03140C_A, C2_03170W_A, C2_03210W_A, C2_03260W_A, C2_03420C_A, C2_03560C_A, MNN42, C2_04160W_A, RIM111, C2_04490W_A,
C2_04850C_A, C2_05060C_A, C2_05300C_A, C2_05410W_A, C2_05560W_A, C2_05580W_A, C2_05710C_A, OSH4, C2_05770W_A, C2_06040C_A, C2_06080C_A, CIS302, C2_06570C_A, C2_07030C_A, HSH49, ZTA1, C2_07190C_A, C2_07220W_A, C2_07270W_A, C2_07290W_A, C2_07420W_A, C2_07440C_A, C2_07540W_A, C2_07610C_A, C2_07630C_A,
C2_07640W_A, C2_07650C_A, C2_07680W_A, C2_08100W_A, C2_08160C_A, C2_08200W_A, C2_08450W_A, C2_08850C_A, C2_08910C_A, C2_08920W_A, C2_08990C_A, C2_09050C_A, RHA1, C2_09480W_A, C2_09590C_A, C2_09670C_A, C2_09710C_A, C2_09860C_A, C2_09980W_A, C2_10070W_A, C2_10330C_A, C2_10650W_A, C2_10860C_A, C3_00340W_A, C3_00360W_A,
C3_00520W_A, C3_00620C_A, EIS1, C3_00940W_A, C3_01150C_A, C3_01540W_A, C3_01660W_A, C3_01680C_A, C3_01690W_A, C3_01900C_A, PMP3, C3_01940C_A, C3_01950C_A, C3_02080W_A, C3_02090C_A, C3_02140C_A, C3_02290W_A, C3_02410C_A, C3_02630C_A, C3_02720W_A, C3_02770C_A, C3_02880W_A, C3_02920W_A, C3_03020W_A, C3_03210W_A,
C3_03230C_A, C3_03270W_A, C3_03380W_A, C3_03510C_A, C3_03560W_A, C3_03680W_A, C3_03780W_A, C3_03980C_A, C3_04130W_A, C3_04170W_A, C3_04210W_A, C3_04620C_A, C3_04650W_A, C3_04790W_A, C3_04810C_A, C3_04920C_A, C3_05090C_A, C3_05320W_A, C3_05410W_A, C3_05680W_A, C3_05760W_A, HAL3, C3_06270C_A, C3_06280W_A, C3_06350W_A,
C3_06490W_A, C3_06550C_A, C3_06560W_A, C3_06600C_A, C3_06680C_A, C3_06700C_A, C3_06710W_A, C3_06860C_A, C3_07050W_A, C3_07100C_A, C3_07280C_A, C3_07290W_A, C3_07330W_A, C3_07380W_A, C3_07430W_A, C3_07450C_A, C3_07490W_A, C3_07670W_A, C3_07700W_A, VMA6, C4_00050W_A, C4_00060W_A, C4_00100C_A, C4_00170W_A, C4_00250W_A,
C4_00260W_A, C4_00330C_A, C4_00380W_A, C4_00420C_A, C4_00580W_A, C4_00590C_A, C4_00680W_A, C4_00840W_A, C4_00880W_A, C4_00950C_A, SMF11, C4_01300W_A, C4_01760W_A, C4_01840C_A, C4_01970W_A, C4_02110W_A, C4_02160C_A, C4_02170C_A, C4_02570C_A, C4_02620C_A, C4_02690W_A, C4_02720C_A, C4_02860W_A, C4_02920W_A, C4_03050C_A,
C4_03090W_A, C4_03190W_A, C4_03200C_A, C4_03310C_A, CPD2, AIF1, C4_03370C_A, C4_03600C_A, C4_03700W_A, C4_03720C_A, C4_03730C_A, C4_03960W_A, C4_04130W_A, C4_04160W_A, C4_04380C_A, C4_04390W_A, C4_04500C_A, C4_04560C_A, C4_04620C_A, C4_04660C_A, C4_04720W_A, C4_04750W_A, C4_04760C_A, C4_04820C_A, C4_04860W_A,
PIS1, C4_05440C_A, SEG1, C4_05800C_A, C4_05810W_A, C4_05850C_A, C4_05860W_A, C4_05890W_A, C4_06170C_A, C4_06280C_A, C4_06360C_A, C4_06620C_A, C4_06660W_A, C4_06710W_A, C4_06730C_A, C4_06810C_A, MNN46, C4_07170C_A, C5_00080C_A, C5_00090C_A, C5_00100C_A, C5_00130C_A, C5_00140C_A, C5_00390C_A, C5_00750C_A,
C5_00760W_A, C5_00800C_A, C5_00820W_A, SET5, C5_01230C_A, C5_01290C_A, C5_01350W_A, C5_01420W_A, C5_01540W_A, C5_01550C_A, C5_01960C_A, C5_02040W_A, C5_02110W_A, SRG1, C5_02500C_A, C5_02510C_A, C5_02800C_A, C5_03150W_A, C5_03410C_A, C5_03480C_A, C5_03510C_A, C5_03780C_A, C5_03800W_A, C5_03870C_A, C5_03910C_A,
C5_03960W_A, C5_03970W_A, C5_03980W_A, C5_04050W_A, C5_04360C_A, C5_04410C_A, C5_04550W_A, C5_04720C_A, C5_05000C_A, C5_05070W_A, C5_05200C_A, C5_05440C_A, C5_05510C_A, C6_00190W_A, C6_00240C_A, C6_00250W_A, C6_00290W_A, OCT1, C6_00390W_A, C6_00430C_A, C6_00760W_A, C6_00770C_A, C6_00800C_A, C6_00810C_A, C6_00890W_A,
C6_00900C_A, AIP5, C6_00940C_A, C6_00980C_A, C6_01210W_A, C6_01370W_A, C6_01380C_A, C6_01420C_A, C6_01620W_A, C6_01870C_A, C6_01980C_A, C6_02030C_A, SLM2, C6_02410W_A, C6_02530C_A, C6_02560W_A, C6_02580W_A, C6_02650C_A, C6_02740W_A, C6_02790C_A, C6_02940C_A, C6_03050C_A, C6_03150C_A, C6_03180C_A, C6_03390W_A,
C6_03550C_A, C6_03960W_A, C6_04190C_A, C6_04420W_A, C6_04470C_A, C6_04480C_A, C6_04560W_A, C7_00130W_A, C7_00150W_A, C7_00260C_A, C7_00340C_A, C7_00350C_A, C7_00580C_A, C7_00590W_A, C7_00630C_A, GDA100, C7_01000C_A, C7_01020C_A, C7_01040C_A, C7_01050W_A, MSC3, C7_01430C_A, C7_01510W_A, C7_01610W_A, C7_01650W_A,
C7_01930C_A, C7_02090C_A, C7_02100W_A, C7_02110W_A, C7_02120C_A, C7_02170C_A, C7_02220C_A, C7_02530C_A, C7_02600C_A, C7_02610C_A, C7_02780W_A, C7_03200C_A, C7_03240W_A, C7_03280C_A, C7_03380W_A, C7_03660C_A, C7_03830C_A, C7_04000W_A, SSQ1, C7_04090C_A, C7_04210C_A, C7_04260W_A, C7_04280C_A, C7_04340C_A, CAF16,
CAN1, CAN2, CAN3, CAP4, CAR2, CCC2, CCE1, CDC19, CDC20, CDC28, CDC34, CDC37, CDC45, CDR11, CDR4, CEF3, CEK2, CFL1, CFL2, CFL4, CIRT4B, CLB2, CLC1, CLN3, CMD1,
CMK1, CNH1, CNT, COF1, COI1, COX15, COX4, COX8, CPR3, CPR6, CRG1, CRH12, CRP1, CRZ2, CR_00090C_A, CR_00280C_A, CR_00350W_A, CR_00490W_A, CR_00600C_A, CR_01090W_A, CR_01100C_A, CR_01260W_A, CR_01280C_A, CR_01320C_A, CR_01340W_A,
CR_01440C_A, CR_01810C_A, CR_01820W_A, CR_02060W_A, CR_02120C_A, CR_02260C_A, CR_02390W_A, CR_02570C_A, CR_02660C_A, CR_02770C_A, CR_02800C_A, CR_02880W_A, CR_02940C_A, DOM34, CR_03120W_A, CR_03230W_A, CR_03300C_A, CR_03320C_A, CR_03330W_A, CR_03470W_A, CR_03540W_A, CR_03580C_A, CR_03620C_A, CR_03740C_A, CR_03870W_A,
CR_04120C_A, CR_04220C_A, CR_04490C_A, CR_04580W_A, CR_04600W_A, CR_04760C_A, CR_04970C_A, SAP155, CR_05210W_A, CR_05330W_A, CR_05370W_A, CR_05440W_A, CR_05680C_A, CR_05710C_A, CR_05750W_A, CR_05840W_A, VPS75, CR_05900W_A, CR_05970C_A, CR_05980W_A, CR_06140W_A, CR_06250W_A, CR_06270W_A, CR_06290C_A, CR_06550C_A,
CR_06570C_A, ICE2, CR_06650C_A, CR_06820W_A, CR_06930W_A, CR_07140C_A, CR_07170W_A, CR_07190W_A, CR_07200W_A, CR_07320C_A, CR_07830C_A, CR_07840C_A, CR_07910C_A, CR_08040W_A, CR_08050C_A, CR_08290W_A, CR_08300C_A, CR_08480C_A, CR_08550W_A, UBC9, CR_08650C_A, CR_09010C_A, CR_09110C_A, CR_09140C_A, CR_09150W_A,
CR_09240C_A, CR_09330C_A, CR_09350C_A, CR_09460C_A, CR_09490W_A, CR_09530C_A, CR_09610C_A, CR_09620C_A, CR_09700W_A, CR_09930W_A, CR_09940W_A, CR_10040W_A, CR_10230W_A, VPS3, CR_10830C_A, CSA1, CSP37, CTA6, CTA9, CTM1, CTN3, CUP5, CUP9, CWH8, CYC1,
CYC3, CYP1, DAK2, DAL9, DAO2, DAP1, DDR48, DED81, DEF1, DES1, DFG16, DLD1, DNM1, DOG1, DPS1-1, DQD1, DSL1, DTD2, DUG3, EAF6, EAP1, EBP1, EBP7, ECM14, ECM15,
ECM21, ECM4, ECM7, EFB1, EFH1, EFT2, EGD1, EGD2, EHT1, EIF4E, ENO1, ERG1, ERG10, ERG11, ERG13, ERG20, ERG251, ERG26, ERG27, ERG3, ERG6, ERV1, ESS1, ETR1, FBA1,
FCA1, FCR1, FCY2, FCY24, FDH3, FET31, FET34, FGR23, FGR27, FGR28, FGR34, FKH2, FLU1, FMA1, FMP45, FMT1, FOL1, FPG1, FRE3, FRE30, FRE7, FRE9, FRP1, FRP6, FTH1,
FUM11, FUM12, FUR1, FUS1, FZO1, GAC2, GAD1, GAL1, GAL10, GAL7, GAP1, GAP5, GAT1, GBP2, GCA1, GCV1, GCV2, GCV3, GCY1, GDB1, GDH2, GDH3, GDT1, GIS2, GIT2,
GIT3, GLC3, GLK1, GLK4, GLN1, GLO2, GLR1, GLT1, GLX3, GLY1, GNA1, GNP1, GOR1, GPD1, GPH1, GPM1, GPM2, GPX2, GRE2, GRE3, GRP2, GSP1, GST2, GSY1, GUA1,
GUT2, GYP1, GYP7, HAL21, HAL22, HAL9, HAP41, HCH1, HDA1, HEM13, HEM15, HET1, HGT20, HGT3, HGT6, HGT7, HGT8, HHT1, HMO1, HMS1, BIO5, HOL2, HOM3, HOS3, HPT1,
HRK1, HRQ2, HSE1, HSM3, HSP104, HSP12, HSP21, HSP60, HSP70, HSP78, HSP90, HWP1, HXK2, HXT5, HYM1, HYR4, HYU1, IDH2, IDI1, IFE1, IFE2, IFU5, IHD1, IHD2, ILV1,
ILV2, ILV5, ILV6, IMG2, IMH3, IML2, IMP2, IPP1, ITR1, KGD2, KIC1, KIS2, KRS1, LAB5, LAP3, LCB4, LEM3, LIP5, LIP8, LTP1, LYS12, LYS142, LYS2, LYS4, LYS9,
MAE1, MAF1, MBF1, MCA1, MCI4, MCR1, MDH1, MDH1-1, MDH1-3, MDJ1, MDJ2, MDR1, MEP1, MEP2, MET14, MET16, MET2, MET28, MET8, MGE1, MHP1, MIA40, MIG1, MIH1, MIS11,
MKK2, MMD1, MNL1, MNN21, MNN22, MNN24, MNN4, MNR2, MNT1, MNT2, C5_01700W_A, MRP2, MRPL8, MRS4, MRS7, MSN4, MUM2, MYO5, NAT2, NAT4, NAT5, NBP35, NCB2, NCE4, NDE1,
NIF3, NIT3, NOP10, NPR1, NRG1, NTH1, OBPA, OBPALPHA, OFD1, OFR1, OPT1, OPT6, ORF298, OSM1, OXR1, OYE2, OYE22, OYE23, PAD1, PAM18, PAN1, PAN6, PAP1, PCD1, PCK1,
PDC11, PDE1, PDE2, PDX3, PEP8, PEX2, PEX7, PFK1, PFK2, PGA10, PGA43, PGA49, PGA56, PGA59, PGA62, PGA7, PGI1, PGK1, PHA2, PHO113, PHO84, PHR2, PIL1, PIM1, PIN4,
PKH3, PLB1, PLB5, PMT4, PMT6, PNG2, POL93, POS5, POT1-2, PPS1, PRD1, PRK1, PRO1, PRO3, PRP13, PRR2, PRS, PSD2, PST1, PST2, PST3, PTC4, PTC6, PTC8, PTK2,
PTP1, PTR22, PUP2, PYC2, QCR8, QDR1, RAD1, RAD14, RAD16, RAD32, RAD51, RAD57, RAP1, RBR2, RBR3, RBT4, RBT7, RCK2, RCT1, RDN5, REX2, RFC1, RFX1, RHD1, RHR2,
RIB5, RIM11, RIM9, RME1, RNA1, RNH35, RNR22, ROB1, ROD1, RPL10, RPL10A, RPL11, RPL12, RPL15A, RPL16A, RPL17B, RPL18, RPL19A, RPL2, RPL20B, RPL21A, RPL23A, RPL24A, RPL25, RPL28,
RPL3, RPL32, RPL35, RPL38, RPL40B, RPL5, RPL6, RPL8B, RPL9B, RPP0, RPP1A, RPP1B, RPP2A, RPP2B, RPS1, RPS10, RPS12, RPS13, RPS15, RPS16A, RPS17B, RPS18, RPS19A, RPS20, RPS21,
RPS24, RPS25B, RPS26A, RPS28B, RPS3, RPS30, RPS42, RPS4A, RPS5, RPS6A, RPS7A, RPS8A, RPS9B, RRD1, RSN1, RSP5, RSR1, RTA3, RVS162, RVS167, SAP4, SAP6, SAP9, SAP98, SBA1,
SBP1, SCO1, SCT1, SDS22, SEC14, SEC20, SEF1, SEO1, SER1, SER2, SER33, SES1, SFP1, SGT2, SHA3, SHM1, SHM2, SHP1, SIP5, SIR2, SIS1, SIT1, SIT4, SKN2, SKO1,
SLA1, SLD1, KER1, SLY41, SMF3, SNO1, SNZ1, SOU1, SRB1, SSB1, SSC1, SSN6, SSY1, SSZ1, STE23, STF2, STP4, STV1, SUA72, SUC1, SUI1, SUP35, SUR2, SYN8, TAF4,
TAZ1, TDH3, TEF1, TEF2, TFS1, THI20, THI6, THS1, TIF11, TIM10, TIM17, TIM22, TIM23, TIM50, TIM54, TIM9, TMA19, TOM22, TOM40, TPI1, TPK2, TPM2, TPO3, TPS1, TPS2,
TPS3, TRR1, TRS20, TRS33, TSA1, TSA1B, TYE7, UAP1, UBI3, UBP13, UCF1, UFE1, UGA3, UPC2, URA1, URA2, URA3, URA4, URA6, VAC8, VMA10, VMA13, VMA2, VMA4, VPH2,
VPS28, VPS35, VPS36, VPS51, VPS70, VRP1, WH11, WSC2, WSC4, XKS1, XYL2, YAH1, YAK1, YCP4, YDC1, YDJ1, YFH1, YHM1, YHM2, YKE2, YML6, YNK1, YOR1, YPT31, YRB1,
YSA1, YST1, YTH1, YWP1, ZCF1, ZCF10, ZCF15, ZCF18, ZCF20, ZCF27, ZFU2, ZSF1, ZUO1, tE(UUC)1, tR(ACG)2, tR(UCU)4

RNA-seq analysis - WT vs TF Deletion (indirect evidence; PMID 33168610). Strain SN250. Condition: Overnight cultures were 1:50 diluted into YPD medium. After incubation at 30°C for 4 h, cells were treated with 125 ng/ml of caspofungin for 2 h, harvested, and stored at −80°C. Transcription factor gene deletion. Genes positively regulated (1298):
AAF1, AAP1, AAT1, AAT21, ABP1, ABP2, ABZ1, ACB1, ACO1, ACO2, ACP12, ADAEC, ADH1, ADH5, ADK1, AFG3, VIP1, AFT2, AGO1, AGP3, AHA1, AHP1, AHP2, AIP2, ALG8,
ALS1, ALS4, ALT1, ANB1, APL5, ARC1, ARC15, ARC18, ARC40, ARE2, ARG3, ARG8, ARH2, ARO2, ARO3, ARO8, ARP2, ARP3, ASN1, ASR1, ASR2, ATF1, ATM1, ATO5, ATP14,
ATP16, ATP17, ATP18, ATP2, ATP3, ATP4, ATP5, AVT1, BAT21, BAT22, BET2, BFR1, BGL2, BMT4, BMT9, BNA4, BRG1, BUL1, BZZ1, C1_00270W_A, C1_01360C_A, C1_01510W_A, C1_03620C_A, C1_04470C_A, C1_05480C_A,
C1_05520W_A, C1_06160W_A, C1_06190C_A, C1_07480C_A, C1_07640C_A, C1_08240C_A, C1_08350C_A, C1_09210C_A, C1_10350C_A, C1_11260C_A, C1_11270W_A, C2_00060C_A, HMA1, C2_00180C_A, C2_00590W_A, C2_00630C_A, C2_00700W_A, C2_00750W_A, C2_00820W_A, C2_01160W_A, VPS54, C2_01230W_A, C2_01250W_A, C2_01340W_A, ENT2,
C2_01510C_A, C2_01540W_A, C2_01570W_A, C2_01720C_A, C2_01740C_A, C2_01750C_A, C2_01800W_A, C2_01930C_A, C2_02020W_A, C2_02040W_A, C2_02090W_A, C2_02130C_A, ZRT3, C2_02260W_A, C2_02270C_A, C2_02280W_A, C2_02310W_A, C2_02410W_A, C2_02420C_A, C2_02490C_A, C2_02530W_A, SDH8, BNA32, C2_02710C_A, C2_02870W_A,
ERI1, C2_02910W_A, BNA31, C2_02960C_A, C2_03000C_A, C2_03020C_A, C2_03170W_A, C2_03260W_A, C2_03410W_A, C2_03420C_A, C2_03450W_A, C2_03460C_A, C2_03560C_A, MNN42, C2_03700W_A, C2_03800C_A, C2_03900C_A, C2_03950W_A, C2_03970W_A, C2_04160W_A, C2_04440W_A, C2_04490W_A, C2_04750W_A, C2_04790C_A, C2_04850C_A,
C2_05020W_A, C2_05040C_A, C2_05290C_A, C2_05300C_A, C2_05410W_A, C2_05530C_A, C2_05580W_A, C2_05590C_A, C2_05710C_A, C2_05770W_A, C2_05810W_A, C2_06040C_A, PPX1, C2_06200C_A, C2_06320W_A, C2_06490W_A, C2_06560W_A, C2_06570C_A, C2_06750C_A, C2_06760C_A, C2_06770W_A, C2_06780C_A, C2_07000W_A, C2_07010W_A, C2_07030C_A,
C2_07080C_A, C2_07140W_A, C2_07190C_A, C2_07220W_A, C2_07420W_A, C2_07540W_A, C2_07550W_A, C2_07610C_A, C2_07630C_A, C2_07680W_A, C2_07810W_A, C2_07860W_A, C2_07980W_A, C2_08160C_A, C2_08390W_A, C2_08420W_A, C2_08450W_A, C2_08630C_A, FPK1, C2_08900W_A, C2_08910C_A, C2_08920W_A, C2_08990C_A, C2_09050C_A, C2_09250W_A,
C2_09590C_A, C2_09670C_A, C2_09780C_A, C2_09870W_A, C2_09880C_A, C2_10010C_A, C2_10020C_A, C2_10060C_A, C2_10120W_A, C2_10130W_A, ECS1, C2_10160W_A, C2_10720C_A, C2_10860C_A, C3_00340W_A, C3_00360W_A, C3_00520W_A, C3_00610W_A, C3_00630W_A, EIS1, NDU1, C3_00990C_A, C3_01090W_A, C3_01130C_A, C3_01150C_A,
C3_01180C_A, C3_01190C_A, C3_01210C_A, C3_01260C_A, C3_01280W_A, C3_01520C_A, C3_01690W_A, C3_01720C_A, C3_01790C_A, C3_01820W_A, C3_01850W_A, PAL1, C3_01940C_A, C3_02030W_A, C3_02090C_A, C3_02140C_A, C3_02180C_A, C3_02190C_A, C3_02210C_A, C3_02290W_A, YSY6, C3_02570W_A, C3_02620C_A, C3_02630C_A, C3_02720W_A,
C3_02770C_A, C3_03080W_A, C3_03130C_A, C3_03200C_A, C3_03210W_A, C3_03270W_A, C3_03460C_A, C3_03470W_A, C3_03510C_A, C3_03680W_A, C3_03740W_A, C3_03820C_A, C3_03980C_A, QCR6, C3_04100W_A, C3_04190W_A, C3_04210W_A, C3_04310C_A, C3_04620C_A, C3_04780C_A, C3_04810C_A, C3_05090C_A, C3_05320W_A, C3_05410W_A, RTK1,
C3_05680W_A, C3_05750C_A, C3_05820W_A, C3_05880C_A, C3_05900W_A, C3_05990C_A, C3_06040W_A, C3_06050C_A, C3_06240C_A, C3_06270C_A, C3_06280W_A, C3_06400C_A, C3_06550C_A, C3_06600C_A, C3_06690C_A, C3_06730W_A, C3_06750W_A, C3_06860C_A, C3_06920W_A, C3_06990W_A, C3_07050W_A, C3_07100C_A, C3_07330W_A, C3_07380W_A, C3_07390C_A,
C3_07430W_A, C3_07450C_A, C3_07490W_A, C3_07630C_A, C3_07700W_A, VMA6, C4_00050W_A, C4_00230W_A, C4_00260W_A, C4_00330C_A, C4_00380W_A, C4_00390W_A, C4_00410W_A, C4_00500W_A, C4_00530C_A, MMM1, C4_00590C_A, C4_00610W_A, C4_00660W_A, C4_00700C_A, C4_00710W_A, C4_00770C_A, C4_00820W_A, C4_00860C_A, C4_00880W_A,
SMF11, C4_01020C_A, C4_01140C_A, C4_01230C_A, C4_01460C_A, TAP42, C4_01760W_A, C4_01820C_A, C4_01840C_A, C4_01950W_A, C4_01990W_A, C4_02040W_A, C4_02110W_A, C4_02190C_A, C4_02200C_A, C4_02340W_A, C4_02430W_A, C4_02460W_A, C4_02720C_A, C4_02860W_A, C4_02880C_A, C4_03050C_A, C4_03090W_A, C4_03190W_A, C4_03200C_A,
C4_03290W_A, C4_03300C_A, C4_03310C_A, CPD2, C4_03400W_A, C4_03410W_A, C4_03530W_A, C4_03750C_A, C4_03760W_A, C4_03780C_A, C4_03920W_A, C4_04090C_A, C4_04120C_A, C4_04160W_A, C4_04190C_A, C4_04200C_A, C4_04280C_A, C4_04300C_A, C4_04330C_A, C4_04380C_A, C4_04490C_A, C4_04500C_A, C4_04560C_A, C4_04600C_A, C4_04660C_A,
C4_04670C_A, C4_04750W_A, C4_04760C_A, C4_04820C_A, C4_04860W_A, C4_04870C_A, C4_04970C_A, C4_05080C_A, PIS1, C4_05250W_A, C4_05310W_A, C4_05400C_A, C4_05640C_A, C4_05810W_A, C4_05820W_A, C4_05860W_A, C4_05870C_A, C4_05890W_A, C4_05900C_A, C4_06040W_A, C4_06150C_A, C4_06170C_A, C4_06290W_A, C4_06360C_A, C4_06420W_A,
TCA17, C4_06470W_A, C4_06620C_A, C4_06670W_A, C4_06730C_A, C4_06740C_A, C4_06810C_A, SEM1, C4_06940C_A, C4_07170C_A, C5_00080C_A, C5_00100C_A, C5_00140C_A, C5_00390C_A, UBC13, C5_00600C_A, C5_00800C_A, C5_00810C_A, C5_00820W_A, C5_00840W_A, C5_00850C_A, C5_01000C_A, C5_01040W_A, C5_01050C_A, C5_01070C_A,
PPR4, C5_01190W_A, C5_01200W_A, C5_01230C_A, C5_01290C_A, C5_01300C_A, C5_01420W_A, C5_01490C_A, C5_01530C_A, C5_01540W_A, C5_01550C_A, C5_01870W_A, C5_01890W_A, C5_01980C_A, C5_02040W_A, C5_02110W_A, C5_02140C_A, OPY1, C5_02390C_A, C5_02400W_A, C5_02500C_A, C5_02580W_A, C5_02800C_A, C5_02920W_A, C5_02990W_A,
C5_03100C_A, C5_03170C_A, C5_03410C_A, C5_03520W_A, C5_03530C_A, C5_03840W_A, C5_03850W_A, C5_03910C_A, C5_03930C_A, C5_03950W_A, C5_03970W_A, C5_04320C_A, C5_04330W_A, C5_04340W_A, C5_04350C_A, C5_04530W_A, C5_04620C_A, C5_04720C_A, C5_04950C_A, C5_05000C_A, C5_05020C_A, C5_05130C_A, C5_05140W_A, C5_05150C_A, COR1,
C5_05250C_A, C6_00190W_A, C6_00210W_A, C6_00290W_A, C6_00390W_A, C6_00500C_A, C6_00550W_A, C6_00800C_A, C6_00900C_A, AIP5, C6_00930C_A, C6_00940C_A, AEP1, C6_01050W_A, C6_01130W_A, C6_01220C_A, C6_01380C_A, C6_01400W_A, C6_01420C_A, C6_01460C_A, C6_02150C_A, C6_02160W_A, C6_02410W_A, C6_02420W_A, C6_02460C_A,
C6_02470W_A, C6_02530C_A, C6_02580W_A, C6_02640C_A, C6_02660C_A, C6_02680W_A, C6_02740W_A, C6_02940C_A, C6_03090W_A, C6_03130W_A, C6_03150C_A, EMF1, C6_03470W_A, C6_03730C_A, C6_03960W_A, C6_04190C_A, C6_04290W_A, C6_04300W_A, C6_04410C_A, C6_04420W_A, C7_00140C_A, C7_00150W_A, C7_00300W_A, C7_00350C_A, C7_00380W_A,
CTR9, C7_00580C_A, C7_00590W_A, C7_00600C_A, C7_00630C_A, INP52, C7_00680W_A, GDA100, C7_00910C_A, C7_01020C_A, C7_01050W_A, C7_01160C_A, C7_01190W_A, C7_01230C_A, C7_01280C_A, C7_01380W_A, C7_01390W_A, C7_01480W_A, C7_01490W_A, C7_01510W_A, C7_01570C_A, C7_01600W_A, C7_01610W_A, C7_01690W_A, C7_01710W_A,
C7_01880C_A, C7_01930C_A, C7_02090C_A, C7_02100W_A, C7_02470C_A, C7_02480W_A, C7_02600C_A, C7_02610C_A, C7_02780W_A, C7_03000C_A, C7_03050W_A, C7_03350C_A, C7_03380W_A, C7_03410C_A, SDD3, C7_03640C_A, C7_03650W_A, C7_03780C_A, C7_03800W_A, C7_03880C_A, SSQ1, C7_04200C_A, C7_04210C_A, C7_04280C_A, CAM1,
CAM1-1, CAN1, CAN2, CBR1, CCC1, CCP1, CCT3, CCT5, CDC19, CDC20, CDC37, CDC45, CDC46, CDC5, CDC50, CDC55, CEF3, CEK2, CFL11, CGT1, CHA1, CHC1, CHO2, CHS1, CHS2,
CHS3, CHS4, CHS5, CHS8, CHT4, CLC1, CLG1, CLN3, COF1, COI1, COQ3, COX11, COX15, COX19, COX4, COX6, COX7, CPA2, CPR3, CPR6, CRH11, CRN1, CRZ2, CR_00090C_A, CR_00130C_A,
CR_00350W_A, CR_00380W_A, CR_00490W_A, CR_00570W_A, CR_00710C_A, CR_01100C_A, CR_01370C_A, CR_01440C_A, CR_01490C_A, CR_01510C_A, CR_01550C_A, CR_01570W_A, CR_01810C_A, CR_01820W_A, BIO3, CR_02060W_A, CR_02120C_A, CR_02260C_A, CR_02380C_A, CR_02390W_A, CR_02410W_A, CR_02620C_A, CR_02660C_A, CR_02690W_A, CR_02880W_A,
CR_02940C_A, MRP21, CR_03000C_A, DOM34, CR_03110W_A, CR_03120W_A, CR_03240C_A, CR_03300C_A, CR_03330W_A, CR_03350C_A, CR_03540W_A, CR_03560W_A, CR_03580C_A, CR_03740C_A, CR_03760W_A, CR_03860C_A, CR_03870W_A, CR_03930C_A, CR_03950W_A, CR_04140W_A, RON1, CR_04270C_A, CR_04580W_A, CR_04600W_A, CR_04680C_A,
CR_04760C_A, CR_04770C_A, CR_04920W_A, CR_04970C_A, CR_05010W_A, CR_05130C_A, CR_05140W_A, CR_05150W_A, CR_05200C_A, CR_05210W_A, CR_05440W_A, VPS75, CR_05900W_A, CR_05910W_A, CR_05970C_A, CR_06030C_A, CR_06230W_A, CR_06270W_A, CR_06500C_A, CR_06510W_A, CR_06520C_A, CR_06550C_A, YBH3, ICE2, CR_06680C_A,
CR_06770C_A, CR_06820W_A, CR_06930W_A, CR_07110C_A, CR_07120C_A, CR_07140C_A, CR_07190W_A, CR_07200W_A, CR_07320C_A, CR_07470W_A, CR_07570W_A, CR_08000C_A, CR_08050C_A, CR_08130W_A, CR_08290W_A, CR_08350W_A, CR_08480C_A, CR_08550W_A, CR_08670C_A, CR_08930C_A, CR_09110C_A, CR_09330C_A, CR_09460C_A, CR_09490W_A, CR_09510C_A,
CR_09530C_A, CR_09670C_A, CR_09700W_A, CR_09930W_A, CR_09940W_A, CR_10020C_A, CR_10040W_A, CR_10400W_A, CSA1, CSH3, CSP37, CST20, CTA7, CTM1, CTN3, CTP1, CUP5, CUP9, CWH41, CWH43, CWT1, CYB5, CYC1, CYM1, CYP1,
CYT1, CZF1, DAK2, DAL9, DAO2, DAP1, DBF2, DCC1, DCR1, DDR48, DED81, DEF1, DFG5, DLD1, DLD2, DNM1, DOG1, DOT5, DOT6, DPB4, DPP3, DPS1-1, DRE2, DSL1, DUN1,
DUR35, EAP1, EBP1, EBP7, ECM18, ECM29, ECM4, ECM42, EDC3, EFB1, EFH1, EIF4E, EMP46, ENA21, END3, ENO1, ERF1, ERG10, ERG24, ERG251, ERG27, ERG28, ERG8, ERV1, ERV25,
ERV29, ERV46, FBA1, FCA1, FCR1, FCY2, FEN12, FET31, FET33, FET34, FET99, FGR15, FGR23, FGR29, FGR34, FGR44, FGR51, FLC1, FLC2, FMA1, FMP45, FOL1, FRE10, FRE30, FRE7,
FRE9, FRP2, FRP6, FTH2, FTR2, FUM12, FUR1, FZO1, GAC2, GAP1, GAP5, GBP2, GCN3, GCN4, GCV1, GCY1, GDB1, GDT1, GEA2, GFA1, GIS2, GIT1, GLG2, GLK1, GLK4,
GLO2, GLO3, GLX3, GNA1, GOR1, GPD1, GPH1, GPI19, GPM1, GPR1, GRF10, GRP2, GRX3, GSH2, GST2, GUT2, HAC1, HAL21, HAL22, HAP41, HAP42, HCH1, HCR1, HDA1, HEM13,
HEM15, HEM3, HET1, HGH1, HGT3, HGT8, HHT1, HIS4, HIS5, HIS7, HMS1, HNT2, HOL2, HOM2, HOM3, HOS3, HRK1, HRQ2, HRR25, HRT2, HSE1, HSP12, HSP60, HSP90, HST6,
HWP1, HWP2, HXK2, HXT5, HYM1, HYR3, IDP1, IFA4, IFE1, IFF11, IFG3, IFR1, IFU5, IHD1, IHD2, ILV1, ILV2, ILV3, ILV6, IMG2, IMP2, INN1, IPK2, IPP1, IQG1,
JEM1, KIC1, KIP2, KRE30, KRE6, KSR1, KTR4, LAB5, LAC1, LAT1, LEM3, LHS1, LIP7, LMO1, LSP1, LYS1, LYS12, LYS22, LYS4, MCA1, MCI4, MCR1, MSC7, MDH1-1, MDJ2,
MDL1, MDL2, MEP1, MES1, MET13, MET2, MET8, MGE1, MID1, MIS11, MKC1, MKK2, MNN1, MNN10, MNN15, MNN21, MNN22, MNN24, MNN4, MNN45, MNN9, MNT2, MNT4, MOB1, C5_01700W_A,
MRP17, MRP2, MRPL10, MRPL33, MRPL40, MRPL8, MRS2, MRS4, MRV1, MSF1, MSH3, MSK1, MSM1, MSS4, MSS51, MSW1, MTR2, MUQ1, MVB12, NAM2, NAP1, NAT2, NAT4, NAT5, NCP1,
NDE1, NDH51, NIF3, NMD5, NMT1, NOT3, NPT1, NTH1, NUC2, NUO2, NUP, OBPALPHA, OCH1, OPT5, OPT6, OSM1, OYE22, OYE23, PAM17, PAM18, PAN1, PAN3, PAN6, PAP1, PCL1,
PDA1, PDB1, PDC11, PDX3, PET9, PEX14, PFK1, PFK2, PGA10, PGA13, PGA23, PGA33, PGA39, PGA44, PGA52, PGA53, PGA57, PGI1, PGK1, PHA2, PHB1, PHB2, PHHB, PHO113, PHO88,
PHR2, PIKALPHA, PIM1, PIN4, PLB1, PLB4.5, PMT1, PMT4, PNG2, PNP1, POL93, POP2, PPH21, PPZ1, PRO1, PRO2, PRP39, PRP42, PRS, PSA2, PSD2, PST2, PST3, PTC6, PTP3,
PUF3, QCR8, QCR9, QDR1, QDR3, RAM1, RAS1, RAS2, RBP1, RBR1, RBR2, RBR3, RBT1, RBT4, RCK2, RCN1, RCT1, RDI1, RDN5, RET2, REX2, RFX1, RHD2, RHR2, RIB5,
RIM11, RIP1, RNH1, RNR22, ROM2, RPL10A, RPL11, RPL12, RPL19A, RPL20B, RPL21A, RPL28, RPL40B, RPL43A, RPN5, RPP1B, RPS10, RPS18, RPS19A, RPS25B, RPS26A, RPS27, RPS28B, RPS30, RPS4A,
RPS6A, RPS7A, RPS8A, RPT4, RPT5, RSN1, RSP5, RTA2, RTA4, RUB1, RVS167, SAL6, SAM37, SAM51, SAP10, SAP3, SAP4, SAP5, SAP9, SAR1, SBA1, SBP1, SCO1, SCP1, SCS7,
SCT1, SDH12, SDH2, SDH4, SEC12, SEC13, SEC23, SEC26, SEC27, SEC61, SEC65, SEC8, SEC9, SEF1, SER1, SER2, SGT1, SGT2, SHA3, SHE3, SHM1, SHM2, SHP1, SIP5, SIR2,
SIS1, SIW14, SKN2, SLA1, SLA2, SLC1, SLD1, KER1, SLY41, SMF12, SMF3, SMX4, SNZ1, SOD3, SOL3, SOU1, SPF1, SRP101, SRP54, SRV2, SSN6, SSN8, SSR1, STP4, STT3,
SUI1, SUI3, SUL2, SYS3, TAZ1, TDH3, TEP1, TES1, TFS1, THR1, THR4, THS1, TIF5, TIM10, TIM12, TIM13, TIM17, TIM22, TIM23, TIM44, TIM54, TIP41, TLO10, TLO34, TLO9,
TMA19, TOM22, TOM40, TOM7, TPI1, TPK2, TPS1, TPT1, TRP2, TRP4, TRP5, TRR1, TRS33, TSA1, TYE7, TYR1, TYS1, UAP1, UBC4, UBP1, UGA3, UGP1, UME1, UME6, UME7,
URA3, URA4, URA5, URA6, UTR2, VAS1, VMA11, VMA2, VMA4, VMA7, VMA8, VPH1, VPS1, VPS20, VTC3, WH11, WOR1, WOR3, WOR4, WSC2, XKS1, YAH1, YCP4, YDJ1, YEA4,
YFH1, YHB1, YHM1, YKE2, YML6, YNK1, YPT31, YSA1, YST1, YTA6, YTH1, YWP1, ZCF1, ZCF10, ZCF15, ZCF19, ZCF26, ZCF27, ZCF5, ZFU2, ZSF1, tE(UUC)1, tR(UCU)4

RNA-seq analysis - WT vs TF Deletion (indirect evidence; PMID 33168610). Strain SN250. Condition: Overnight cultures were 1:50 diluted into YPD medium. After incubation at 30°C for 4 h, cells were treated with 125 ng/ml of ddH2O for 2 h, harvested, and stored at −80°C. Transcription factor gene deletion. Genes negatively regulated (1303):
AAT22, ACC1, ACE2, ACH1, ACS2, ADH2, ADH3, AFG1, AGA1, AHR1, AKR1, ALD5, ALD6, ALK2, ALK6, ALP1, ALR1, AMN1, AMO2, ANP1, ANT1, APE3, APN2, ARF1, ARG11,
ARG3, ARO9, ARP8, ARV1, ARX1, ASH1, ASH2, ASK1, ATO1, ATO10, ATO2, AVT4, AXL1, AXL2, AYR1, BCR1, BIO32, BMS1, BMT3, BMT7, BNI1, BNI4, BPH1, BRF1, BRN1,
BUB1, BUD14, BUD20, BUD21, BUD22, BUD23, BUD5, BUR2, C1_00200C_A, C1_00410C_A, C1_00540C_A, C1_00790W_A, C1_00830W_A, TRI1, C1_00920W_A, ORC6, C1_01080W_A, C1_01160C_A, C1_01180C_A, C1_01210W_A, C1_01630W_A, C1_01720C_A, C1_01840C_A, C1_01850C_A, C1_01950C_A,
C1_02090C_A, C1_02100W_A, C1_02270C_A, C1_02370C_A, C1_02380C_A, C1_02410C_A, C1_02450C_A, C1_02470W_A, C1_02490C_A, MNN44, C1_02740C_A, C1_02900C_A, ATG17, C1_03040W_A, C1_03050W_A, TCB3, C1_03260W_A, C1_03270W_A, C1_03440C_A, C1_03460C_A, C1_03600W_A, C1_03630W_A, C1_03660W_A, C1_03720C_A, C1_03790C_A,
C1_03910C_A, C1_03920C_A, C1_03990W_A, IFD1, C1_04040C_A, C1_04090C_A, C1_04120C_A, C1_04150C_A, C1_04160C_A, C1_04350C_A, C1_04490W_A, C1_04510W_A, C1_04590W_A, C1_04620W_A, NEO1, C1_04640W_A, C1_04710C_A, C1_04820C_A, C1_04930C_A, C1_04940C_A, C1_05190C_A, C1_05220C_A, C1_05230W_A, C1_05320C_A, C1_05360C_A,
C1_05380C_A, C1_05420W_A, C1_05610W_A, C1_05740C_A, C1_05890W_A, C1_05900W_A, C1_05920W_A, C1_05950C_A, C1_05970W_A, SKY1, C1_06200W_A, C1_06250W_A, C1_06270W_A, C1_06300W_A, C1_06350W_A, C1_06360W_A, C1_06380C_A, C1_06400C_A, C1_06480C_A, C1_06490C_A, C1_06500W_A, C1_06540C_A, C1_06630W_A, C1_06670W_A, C1_06750W_A,
C1_06760C_A, C1_06800W_A, C1_06820W_A, C1_06830W_A, C1_06910C_A, C1_06920C_A, C1_06980C_A, C1_07010W_A, C1_07040C_A, C1_07050C_A, RTT102, C1_07220W_A, C1_07260C_A, C1_07400C_A, C1_07490C_A, C1_07790C_A, C1_07850C_A, C1_07860W_A, C1_07950C_A, C1_07960W_A, C1_07980C_A, C1_07990C_A, C1_08350C_A, C1_08440C_A, PRP11,
C1_08890C_A, C1_08900W_A, C1_09040C_A, C1_09110W_A, C1_09320C_A, C1_09330W_A, C1_09390W_A, C1_09430W_A, C1_09440W_A, C1_09540W_A, C1_09550W_A, C1_09560C_A, C1_09770W_A, C1_09790C_A, C1_09910C_A, C1_09940W_A, C1_09980C_A, C1_10130W_A, C1_10200C_A, C1_10240C_A, C1_10250C_A, C1_10440W_A, C1_10500W_A, C1_10580C_A, C1_10590W_A,
C1_10630C_A, C1_10730W_A, C1_10840C_A, C1_10880W_A, C1_10920W_A, C1_10950C_A, C1_10970W_A, C1_10980W_A, C1_11000C_A, C1_11010C_A, C1_11080W_A, C1_11110C_A, C1_11120C_A, C1_11140W_A, C1_11410C_A, C1_11430W_A, C1_11780W_A, C1_11790W_A, C1_11890W_A, C1_11900C_A, C1_11910W_A, C1_11930W_A, C1_12110C_A, POM1, C1_12140W_A,
C1_12150C_A, C1_12350W_A, C1_12440W_A, C1_12470W_A, C1_12480W_A, C1_12570C_A, C1_12580W_A, C1_12660W_A, C1_12670C_A, C1_12680W_A, C1_12750C_A, C1_12910W_A, C1_12920C_A, C1_13040C_A, C1_13130C_A, C1_13180W_A, C1_13190W_A, C1_13280C_A, C1_13380W_A, C1_13390W_A, C1_13430C_A, C1_13490C_A, C1_13560W_A, C1_13590W_A, C1_13600W_A,
C1_13720W_A, C1_13750C_A, C1_13810W_A, C1_13820C_A, ATG12, C1_14080W_A, RSC8, C1_14270W_A, AEP3, PRP18, C2_00730C_A, C2_00750W_A, C2_01050W_A, C2_01060C_A, C2_01240C_A, NRI1, C2_01450C_A, C2_01750C_A, C2_01870C_A, C2_01960C_A, C2_02150C_A, ZRC1, C2_02220C_A, C2_02230C_A, C2_02290C_A,
C2_02390W_A, VAM6, C2_02550C_A, C2_02570W_A, C2_02630W_A, C2_03150C_A, C2_03290W_A, C2_03570C_A, MNN41, SMX2, C2_03890W_A, C2_04080W_A, C2_04090W_A, C2_04110W_A, C2_04120C_A, C2_04180C_A, C2_04340C_A, C2_04380C_A, C2_04480W_A, C2_04520C_A, C2_04570W_A, C2_04610C_A, C2_04700C_A, C2_04830W_A, C2_05050C_A,
C2_05160C_A, C2_05270W_A, C2_05330C_A, C2_05400W_A, C2_05420C_A, C2_05510C_A, C2_05750W_A, C2_05830C_A, C2_05840W_A, C2_05850C_A, C2_05860C_A, C2_05880W_A, C2_05910W_A, C2_06120C_A, C2_06160W_A, C2_06270W_A, C2_06520C_A, C2_06530W_A, C2_06630C_A, C2_06650C_A, C2_06660W_A, C2_06740W_A, C2_06790W_A, C2_06800C_A, C2_06920C_A,
C2_06990W_A, C2_07040W_A, C2_07390C_A, C2_07410W_A, C2_07430C_A, C2_07580W_A, C2_07700C_A, C2_07720C_A, C2_07760W_A, C2_07790C_A, C2_08180C_A, C2_08320C_A, C2_08530C_A, C2_08580W_A, C2_08830W_A, C2_08960C_A, C2_09000C_A, C2_09070C_A, C2_09100C_A, C2_09160W_A, C2_09420W_A, C2_09500W_A, C2_09570C_A, C2_09620W_A, C2_09660W_A,
C2_09820W_A, C2_09850C_A, PPR7, MET32, C2_10300C_A, C2_10320C_A, C2_10630W_A, C2_10740C_A, C2_10810W_A, C3_00030C_A, C3_00100W_A, C3_00300W_A, C3_00310C_A, C3_00400C_A, C3_00640W_A, C3_00660W_A, C3_00790W_A, C3_00890C_A, C3_00910W_A, C3_01020W_A, C3_01060W_A, MNE1, C3_01310W_A, C3_01420C_A, C3_01430W_A,
C3_01440C_A, C3_01560W_A, SCM3, C3_01970C_A, C3_02010C_A, C3_02020W_A, C3_02040C_A, C3_02200W_A, C3_02330C_A, C3_02350W_A, C3_02360C_A, C3_02660W_A, C3_02790W_A, NSG2, C3_02840W_A, C3_02850C_A, C3_02870C_A, C3_02890C_A, C3_02900W_A, C3_03440C_A, C3_03690W_A, C3_04120C_A, C3_04190W_A, C3_04230W_A, C3_04350C_A,
C3_04450C_A, C3_04460W_A, C3_04510W_A, C3_04540C_A, C3_04630W_A, C3_04690C_A, C3_04700W_A, C3_04730C_A, C3_04740C_A, C3_04750W_A, C3_04840C_A, NUS1, C3_05010C_A, C3_05020W_A, C3_05110W_A, C3_05140C_A, C3_05160C_A, C3_05250C_A, C3_05290C_A, C3_05450C_A, C3_05950W_A, C3_06150W_A, C3_06160C_A, C3_06370C_A, C3_06390W_A,
C3_06520C_A, C3_06530W_A, C3_06640W_A, C3_06660C_A, C3_06760W_A, IML3, C3_06950W_A, C3_07070C_A, C3_07110W_A, C3_07120W_A, C3_07140C_A, EVP1, C3_07540C_A, C3_07550C_A, C3_07650C_A, HIR3, C3_07800C_A, C3_07840C_A, C4_00190W_A, C4_00320C_A, C4_00470C_A, C4_00490W_A, C4_00690C_A, C4_00750C_A, C4_00800W_A,
C4_00810C_A, C4_01220C_A, C4_01230C_A, C4_01240C_A, C4_01420W_A, C4_01500W_A, C4_01580C_A, C4_01600C_A, C4_01800W_A, C4_01860C_A, C4_02040W_A, C4_02200C_A, C4_02210W_A, C4_02260C_A, C4_02450W_A, C4_02510W_A, SLX4, C4_02650C_A, C4_02670W_A, C4_03080W_A, C4_03150W_A, C4_03170W_A, C4_03490C_A, C4_03500C_A, C4_03740W_A,
C4_03770W_A, C4_03860C_A, C4_03990C_A, C4_04010W_A, C4_04250W_A, C4_04520W_A, C4_04670C_A, C4_04810C_A, C4_04930C_A, HUB1, C4_05230C_A, C4_05250W_A, C4_05330C_A, C4_05340W_A, C4_05350W_A, C4_05730W_A, C4_05790W_A, C4_05830W_A, NUM11, C4_06370C_A, SYF1, C4_06430C_A, C4_06440C_A, C4_06470W_A, CCJ1,
C4_06840W_A, C4_07060W_A, C4_07080C_A, BRR2, C4_07220C_A, C4_07240W_A, C5_00230C_A, C5_00250C_A, C5_00310C_A, C5_00330C_A, C5_00380W_A, C5_00510W_A, C5_00530W_A, C5_00580W_A, C5_01430C_A, C5_01470C_A, C5_01560C_A, C5_01710C_A, C5_01730W_A, C5_02060W_A, C5_02220C_A, C5_02280C_A, C5_02350C_A, C5_02360C_A, C5_02520W_A,
C5_02620C_A, C5_02780W_A, C5_02920W_A, C5_03000C_A, SNU66, RUT1, C5_03170C_A, C5_03210C_A, C5_03260C_A, C5_03430W_A, C5_03440W_A, C5_03450W_A, C5_03460C_A, C5_03490C_A, C5_03560W_A, C5_03650C_A, C5_03690W_A, C5_03710C_A, CWC25, C5_04120C_A, C5_04140W_A, C5_04150C_A, C5_04380C_A, C5_04390C_A, CSU57,
C5_04690C_A, C5_04840C_A, C5_04910W_A, C5_04960W_A, C5_04990W_A, C5_05060C_A, C5_05340W_A, C6_00400C_A, C6_00520W_A, C6_00730W_A, GPX31, C6_01040C_A, C6_01450C_A, C6_01460C_A, GBU1, C6_01890C_A, C6_01920C_A, C6_01940W_A, C6_02090C_A, CMI1, C6_02110W_A, C6_02140W_A, C6_02200C_A, C6_02210W_A, C6_02230W_A,
C6_02250W_A, C6_02280W_A, C6_02290C_A, C6_02300C_A, C6_02330W_A, C6_02350C_A, C6_02400W_A, C6_02420W_A, C6_02430W_A, C6_02480W_A, C6_02490C_A, C6_02760W_A, C6_02880W_A, C6_02900C_A, C6_02970C_A, C6_03110C_A, C6_03210C_A, C6_03220W_A, C6_03240W_A, C6_03260W_A, C6_03310W_A, C6_03990C_A, C6_04240W_A, C6_04260C_A, C6_04530C_A,
